OptFlux repository model iMA871: Pyrimidine degradation
Organism: an organism that the file does not name
12 reactions and 5 genes.

- Thymine_C5H6N2O2 + Deoxy-ribose 1-phosphate => Thymidine_C10H14N2O5 + Orthophosphate_H3O4P in the cytoplasm. Purine-nucleoside phosphorylase (EC 2.4.2.1), encoded by g178461.
- H2O_H2O + UMP_C9H13N2O9P => Orthophosphate_H3O4P + Uridine_C9H12N2O6 in the cytoplasm. 5'-nucleotidase (EC 3.1.3.5), encoded by g128775.
- H2O_H2O + Uridine_C9H12N2O6 => D-Ribose_C5H10O5 + Uracil_C4H4N2O2 in the cytoplasm. Uridine hydrolase (EC 3.2.2.3), encoded by g42881.
- Deoxy-ribose 1-phosphate + Uracil_C4H4N2O2 => Deoxyuridine_C9H12N2O5 + Orthophosphate_H3O4P in the cytoplasm. Purine-nucleoside phosphorylase (EC 2.4.2.1), encoded by g178461.
- H2O_H2O + CMP_C9H14N3O8P => D-Ribose 5-phosphate_C5H11O8P + Cytosine_C4H5N3O in the cytoplasm. CMP glycosylase (EC 3.2.2.10), no gene assigned.
- H2O_H2O + Cytosine_C4H5N3O => NH3_H3N + Uracil_C4H4N2O2 in the cytoplasm. Cytosine deaminase (EC 3.5.4.1), encoded by g206127.
- H2O_H2O + CMP_C9H14N3O8P => Orthophosphate_H3O4P + Cytidine_C9H13N3O5 in the cytoplasm. 5'-nucleotidase (EC 3.1.3.5), encoded by g128775.
- H2O_H2O + Cytidine_C9H13N3O5 => Uridine_C9H12N2O6 + NH3_H3N in the cytoplasm. Cytidine deaminase (EC 3.5.4.5), encoded by g50782.
- H2O_H2O + dTMP_C10H15N2O8P => Thymidine_C10H14N2O5 + Orthophosphate_H3O4P in the cytoplasm. 5'-nucleotidase (EC 3.1.3.5), encoded by g128775.
- H2O_H2O + dUMP_C9H13N2O8P => Deoxyuridine_C9H12N2O5 + Orthophosphate_H3O4P in the cytoplasm. 5'-nucleotidase (EC 3.1.3.5), encoded by g128775.
- H2O_H2O + dCMP_C9H14N3O7P => Orthophosphate_H3O4P + Deoxycytidine_C9H13N3O4 in the cytoplasm. 5'-nucleotidase (EC 3.1.3.5), encoded by g128775.
- H2O_H2O + Deoxycytidine_C9H13N3O4 => Deoxyuridine_C9H12N2O5 + NH3_H3N in the cytoplasm. Deoxycytidine deaminase (EC 3.5.4.5), encoded by g50782.

Genes: g178461, g128775, g206127, g50782, g42881